Enzyme: ADP-dependent medium-chain-acyl-CoA hydrolase
EC 3.1.2.19
Class: Hydrolases > Acting on ester bonds > Thioester hydrolases
Systematic name: ADP-dependent-medium-chain-acyl-CoA hydrolase
Also called: medium-chain acyl coenzyme A hydrolase; medium-chain acyl-CoA hydrolase; medium-chain acyl-thioester hydrolase; medium-chain hydrolase; myristoyl-CoA thioesterase

## Reaction
acyl-CoA + H2O = CoA + a carboxylate

## Reactions in KEGG
Acyl-CoA + H2O <=> CoA + Carboxylate (R00383)

## Substrates
acyl-CoA; H2O

## Products
CoA; carboxylate

## Comment
Requires ADP; inhibited by NADH. Maximum activity is shown with nonanoyl-CoA.

## History
EC 3.1.2.19 created 1992

## References
Alexson SE and Nedergaard J. A novel type of short- and medium-chain acyl-CoA hydrolases in brown adipose tissue mitochondria. J Biol Chem 263:13564-71 (1988) PMID:2901416
